Regulon: NanR regulon
Organism: Streptococcus pneumoniae TIGR4
Source: RegPrecise 3
Regulator type: Transcription factor
Regulation mode: repressor
Size: 15 genes in 3 operons
Method: comparative genomics reconstruction; positions are relative to the first gene's start codon
Biological process: Sialic acid utilization
Effector: N-acetylneuraminic acid
Regulator family: RpiR
Regulator locus tag: SP_1331, SP_1674
Regulog: NanR - Streptococcaceae

Regulated operons:
- nanR-nanE2-nanA2-nanT-SP_1327-neuA-SP_1325-nanK2. Site: TTGGAAACTAGTTTCTAA at -94 (score 5.7). Genes: nanR (SP_1331): Sialic acid utilization transcriptional regulator NanR, RpiR family; nanE2 (SP_1330): N-acetylmannosamine-6-phosphate 2-epimerase (EC 5.1.3.9); nanA2 (SP_1329): N-acetylneuraminate lyase (EC 4.1.3.3); nanT (SP_1328): Predicted sialic acid transporter; SP_1327: Hypothetical protein; neuA (SP_1326): Sialidase (EC 3.2.1.18); SP_1325: Predcted oxidoreductase, GFO/IDH/MOCA family; nanK2 (SP_1324): N-acetylmannosamine kinase (EC 2.7.1.60).
- nanA-nanK. Site: TCTGAAACTACTTTCAAA at -158 (score 6.4). Genes: nanA (SP_1676): N-acetylneuraminate lyase (EC 4.1.3.3); nanK (SP_1675): N-acetylmannosamine kinase (EC 2.7.1.60).
- nanE-nanP-nanU-nanV-nanW. Site: TCTGAAAGTACTTTTAGA at -136 (score 5.9). Genes: nanE (SP_1685): N-acetylmannosamine-6-phosphate 2-epimerase (EC 5.1.3.9); nanP (SP_1684): N-acetylglucosamine-specific PTS system, EIIABC component (EC 2.7.1.69); nanU (SP_1683): Predicted N-acetylneuraminate ABC transporter, substrat-binding protein; nanV (SP_1682): Predicted N-acetylneuraminate ABC transporter, permease protein 1; nanW (SP_1681): Predicted N-acetylneuraminate ABC transporter, permease protein 2.
